Organism: Homo sapiens

Regulation collected from pathway and interaction resources:
CDX2 (Homeobox protein CDX-2) induces transcription of [this gene product] [TransmiR; PMID 26269116]
SPI1 (Transcription factor PU.1) induces transcription of [this gene product] [TransmiR; PMID 25987019]

Target: hsa-miR-615-3p
Identifier: MIMAT0003283